Regulog: Thr_leader - Shewanellaceae
Species: Shewanellaceae
Database: RegPrecise 3
Biological process: Threonine biosynthesis
Regulator family: RF00506
Regulator type: RNA regulatory element
Genomes: Shewanella sp MR-4 (3 genes); Shewanella sp MR-7 (3 genes); Shewanella sp ANA-3 (3 genes); Shewanella oneidensis MR-1 (3 genes); Shewanella piezotolerans WP3 (3 genes); Shewanella denitrificans OS217 (3 genes); Shewanella frigidimarina NCIMB 400 (3 genes); Shewanella putrefaciens CN-32 (3 genes); Shewanella loihica PV-4 (3 genes); Shewanella baltica OS155 (3 genes); Shewanella amazonensis SB2B (3 genes); Shewanella sp W3-18-1 (3 genes); Shewanella woodyi ATCC 51908 (3 genes); Shewanella pealeana ATCC 700345 (3 genes); Shewanella sediminis HAW-EB3 (3 genes); Shewanella halifaxensis HAW-EB4 (3 genes)

Regulated gene orthologs, most conserved first:
- thrA (Aspartokinase (EC 2.7.2.4) / Homoserine dehydrogenase (EC 1.1.1.3)): 16 of 16 genomes (Shewmr4_1138, Shewmr7_1209, Shewana3_1139, SO_3415, swp_3750, Sden_2740, Sfri_2906, Sputcn32_2735, Shew_1079, Sbal_1227, Sama_0905, Sputw3181_1277, Swoo_1270, Spea_1066, Ssed_1175, Shal_1114)
- thrB (Homoserine kinase (EC 2.7.1.39)): 16 of 16 genomes (Shewmr4_1139, Shewmr7_1210, Shewana3_1140, SO_3414, swp_3749, Sden_2739, Sfri_2905, Sputcn32_2734, Shew_1080, Sbal_1228, Sama_0906, Sputw3181_1278, Swoo_1271, Spea_1067, Ssed_1176, Shal_1115)
- thrC (Threonine synthase (EC 4.2.3.1)): 16 of 16 genomes (Shewmr4_1140, Shewmr7_1211, Shewana3_1141, SO_3413, swp_3748, Sden_2738, Sfri_2904, Sputcn32_2733, Shew_1081, Sbal_1229, Sama_0907, Sputw3181_1279, Swoo_1272, Spea_1068, Ssed_1177, Shal_1116)
